Relations of Homo sapiens CHST8 in Comparative Toxicogenomics Database, through Pathway Commons
This database curates links between chemicals and genes. Its gene-to-gene pairs are inferred by rule, often only because both genes are linked to the same chemical, so the cited papers may not show a direct effect.

CHST8 has its expression controlled by ESR2.
CHST8 is affected by 17beta-estradiol [PMID 20404318, 25575267, 31614463]; N-methyl-4-phenylpyridinium [PMID 24810058]; aflatoxin B1 [PMID 22100608, 30157460]; all-trans-retinoic acid [PMID 20488242, 23724009]; arsenite(3-) [PMID 23974009]; benzo[a]pyrene [PMID 27901495, 30157460]; benzo[e]pyrene [PMID 30157460]; bisphenol A [PMID 28505145, 31601247]; butanal [PMID 26079696]; cadmium atom [PMID 24376830]; carbamazepine [PMID 25979313]; fulvestrant [PMID 31601247]; gallic acid [PMID 34408198]; iron dichloride [PMID 35984750]; lead(0) [PMID 28903495]; methapyrilene [PMID 30157460]; methylmercury chloride [PMID 28001369]; niclosamide [PMID 36318118]; paracetamol [PMID 22230336, 29067470, 33387578]; rotenone [PMID 29955902]; sodium arsenite [PMID 28589171]; urethane [PMID 28818685]; valproic acid [PMID 23179753, 25979313, 28001369, 29154799].